GDP-perosamine N-formyltransferase
Rhea reaction RHEA:68588

Enzyme classification: EC 2.1.2.14, GDP-perosamine N-formyltransferase
Equation: GDP-alpha-D-perosamine + (6R)-10-formyltetrahydrofolate = GDP-N-formyl-alpha-D-perosamine + (6S)-5,6,7,8-tetrahydrofolate + H(+)
Left side:
- GDP-alpha-D-perosamine [GDP-4-amino-4,6-dideoxy-α-D-mannose(1−)]: CHEBI:73996; formula C16H25N6O14P2, charge -1; SMILES C[C@H]1O[C@H](OP(=O)([O-])OP(=O)([O-])OC[C@H]2O[C@@H](n3cnc4c(=O)[nH]c(N)nc43)[C@H](O)[C@@H]2O)[C@@H](O)[C@@H](O)[C@@H]1[NH3+]
- (6R)-10-formyltetrahydrofolate [(6R)-10-formyltetrahydrofolate(2−)]: CHEBI:195366; formula C20H21N7O7, charge -2; SMILES Nc1nc2c(c(=O)[nH]1)N[C@@H](CN(C=O)c1ccc(C(=O)N[C@@H](CCC(=O)[O-])C(=O)[O-])cc1)CN2
Right side:
- GDP-N-formyl-alpha-D-perosamine [GDP-N-formyl-α-D-perosamine(2−)]: CHEBI:176524; formula C17H24N6O15P2, charge -2; SMILES C[C@H]1O[C@H](OP(=O)([O-])OP(=O)([O-])OC[C@H]2O[C@@H](n3cnc4c(=O)[nH]c(N)nc43)[C@H](O)[C@@H]2O)[C@@H](O)[C@@H](O)[C@@H]1NC=O
- (6S)-5,6,7,8-tetrahydrofolate [(6S)-5,6,7,8-tetrahydrofolate(2−)]: CHEBI:57453; formula C19H21N7O6, charge -2; SMILES Nc1nc2c(c(=O)[nH]1)N[C@@H](CNc1ccc(C(=O)N[C@@H](CCC(=O)[O-])C(=O)[O-])cc1)CN2
- H(+) [hydron]: CHEBI:15378; formula H, charge 1; SMILES [H+]
Reaction SMILES (left to right): C[C@H]1O[C@H](OP(=O)([O-])OP(=O)([O-])OC[C@H]2O[C@@H](N3C=NC4=C3N=C(N)NC4=O)[C@H](O)[C@@H]2O)[C@@H](O)[C@@H](O)[C@@H]1[NH3+].[H]C(=O)N(C[C@H]1CNC2=C(N1)C(=O)NC(N)=N2)C1=CC=C(C(=O)N[C@@H](CCC(=O)[O-])C(=O)[O-])C=C1>>[H]C(=O)N[C@H]1[C@H](O)[C@H](O)[C@@H](OP(=O)([O-])OP(=O)([O-])OC[C@H]2O[C@@H](N3C=NC4=C3N=C(N)NC4=O)[C@H](O)[C@@H]2O)O[C@@H]1C.NC1=NC2=C(N[C@@H](CNC3=CC=C(C(=O)N[C@@H](CCC(=O)[O-])C(=O)[O-])C=C3)CN2)C(=O)N1.[H+]
Status: approved, chemically balanced.
Cross-references: MetaCyc RXN-22422; KEGG R12790

Enzymes curated in Swiss-Prot (2 proteins, 2 organisms):
- Brucella melitensis biotype 1 (strain ATCC 23456 / CCUG 17765 / NCTC 10094 / 16M): wbkC, GDP-perosamine N-formyltransferase (F8WJP6; physiological direction left-to-right; experimental; PMID:28636341)
- Brucella abortus (strain 2308): wbkC, GDP-perosamine N-formyltransferase (Q2YML4; physiological direction left-to-right; by similarity)

Literature: PMID:28636341
